MNXR206299: reaction in the MetaNetX namespace

Reaction: 1-Docosatetraenoyglycerophosphoethanolamine (22:4, Delta 7, 10, 13, 16) (MNXM1560720) [side 1] = 1-Docosatetraenoyglycerophosphoethanolamine (22:4, Delta 7, 10, 13, 16) (MNXM1560720) [side 2]
Mass and charge balanced. Transport between compartments.

The same reaction in each source database:
- VMH PE224_HSte: 1-Docosatetraenoyglycerophosphoethanolamine (22:4, Delta 7, 10, 13, 16) [extracellular] => 1-Docosatetraenoyglycerophosphoethanolamine (22:4, Delta 7, 10, 13, 16) [cytosol]
